MNXR157415: Fatty Acid Beta Oxidation (C9->C7), Mitochondrial

Reaction: NADH + acetyl-CoA + heptanoyl-CoA + FADH2 + 3 H(+) = nonanoyl-CoA + FAD + CoA + NAD(+) + H2O
Mass and charge balanced.
Compounds:
- NADH (MNXM10; chebi:57945), C21H27N7O14P2, charge -2, SMILES NC(=O)C1=CN([C@@H]2O[C@H](COP(=O)([O-])OP(=O)([O-])OC[C@H]3O[C@@H](N4C=NC5=C4N=CN=C5N)[C@H](O)[C@@H]3O)[C@@H](O)[C@H]2O)C=CC1
- acetyl-CoA (MNXM1104266; chebi:57288), C23H34N7O17P3S, charge -4, SMILES CC(=O)SCCNC(=O)CCNC(=O)[C@H](O)C(C)(C)COP(=O)([O-])OP(=O)([O-])OC[C@H]1O[C@@H](N2C=NC3=C2N=CN=C3N)[C@H](O)[C@@H]1OP(=O)([O-])[O-]
- heptanoyl-CoA (MNXM1104615; chebi:78811), C28H44N7O17P3S, charge -4, SMILES CCCCCCC(=O)SCCNC(=O)CCNC(=O)[C@H](O)C(C)(C)COP(=O)([O-])OP(=O)([O-])OC[C@H]1O[C@@H](N2C=NC3=C2N=CN=C3N)[C@H](O)[C@@H]1OP(=O)([O-])[O-]
- FADH2 (MNXM1105762; chebi:58307), C27H33N9O15P2, charge -2, SMILES CC1=CC2=C(C=C1C)N(C[C@H](O)[C@H](O)[C@H](O)COP(=O)([O-])OP(=O)([O-])OC[C@H]1O[C@@H](N3C=NC4=C3N=CN=C4N)[C@H](O)[C@@H]1O)C1=C(N2)C(=O)NC(=O)N1
- H(+) (MNXM1; mnx:PROTON), H, charge 1, SMILES [H+]
- nonanoyl-CoA (MNXM1104669; chebi:76291), C30H48N7O17P3S, charge -4, SMILES CCCCCCCCC(=O)SCCNC(=O)CCNC(=O)[C@H](O)C(C)(C)COP(=O)([O-])OP(=O)([O-])OC[C@H]1O[C@@H](N2C=NC3=C2N=CN=C3N)[C@H](O)[C@@H]1OP(=O)([O-])[O-]
- FAD (MNXM1364149; chebi:57692), C27H33N9O15P2, charge 0, SMILES CC1=CC2=C(C=C1C)N(C[C@H](O)[C@H](O)[C@H](O)COP(=O)(O)OP(=O)(O)OC[C@H]1O[C@@H](N3C=NC4=C3N=CN=C4N)[C@H](O)[C@@H]1O)C1=NC(=O)NC(=O)C1=N2
- CoA (MNXM727276; chebi:57287), C21H32N7O16P3S, charge -4, SMILES CC(C)(COP(=O)([O-])OP(=O)([O-])OC[C@H]1O[C@@H](N2C=NC3=C2N=CN=C3N)[C@H](O)[C@@H]1OP(=O)([O-])[O-])[C@@H](O)C(=O)NCCC(=O)NCCS
- NAD(+) (MNXM8; chebi:57540), C21H26N7O14P2, charge -1, SMILES NC(=O)C1=CC=C[N+]([C@@H]2O[C@H](COP(=O)([O-])OP(=O)([O-])OC[C@H]3O[C@@H](N4C=NC5=C4N=CN=C5N)[C@H](O)[C@@H]3O)[C@@H](O)[C@H]2O)=C1
- H2O (WATER; mnx:WATER), H2O, charge 0, SMILES [H]O[H]

The same reaction in each source database:
- BiGG FAOXC9C7m (Fatty Acid Beta Oxidation (C9->C7), Mitochondrial): Acetyl-CoA + Flavin adenine dinucleotide reduced + H+ + Nicotinamide adenine dinucleotide - reduced + Heptanoyl Coenzyme A = Coenzyme A + Flavin adenine dinucleotide oxidized + H2O H2O + Nicotinamide adenine dinucleotide + Nonanoyl Coenzyme A
- VMH FAOXC9C7m: Water + Nicotinamide adenine dinucleotide + Coenzyme A + Flavin adenine dinucleotide oxidized + nonanoylcoa => h + Nicotinamide adenine dinucleotide - reduced + Acetyl-CoA + Flavin adenine dinucleotide reduced + heptanoylcoa
